Mapk10 (mitogen-activated protein kinase 10)
Mus musculus, PhosphoSitePlus kinase-substrate dataset

Notation: residue and position, then seven residues on each side, with modifiable residues in lower case

Substrates (10):
- Kif5c (kinesin family member 5C): S176 CTERFVSsPEEVMDV in Kinesin (in vivo); S176 CTERFVSsPEEVMDV in Kinesin (in vitro, human kinase)
- Jun (Jun proto-oncogene, AP-1 transcription factor subunit): S63 kNsDLLtsPDVGLLK in Jun (in vitro)
- Mcl1 (myeloid cell leukemia sequence 1): S102 SAAAAIVsPEEELDG (in vivo); T144 ADGsLPStPPPPEEE (in vivo); S102 SAAAAIVsPEEELDG (in vitro, human kinase); T144 ADGsLPStPPPPEEE (in vitro, human kinase)
- Shc1 (src homology 2 domain-containing transforming protein C1): S36 TPPEELPsPSASSLG (in vitro, human kinase)
- Kif5b (kinesin family member 5B): S175 CTERFVCsPDEVMDT in Kinesin (in vitro, human kinase)
- Map3k12 (mitogen-activated protein kinase kinase kinase 12): S533 RNVPQKLsPHSKRPD (in vivo and in vitro); T43 CtPEKDLtPTQCVLR (in vivo and in vitro)
- Mapk8ip3 (mitogen-activated protein kinase 8 interacting protein 3): T255 SVPSAAVtPLNESLQ (in vitro); T244 TTGTKSNtPTSSVPS (in vitro); T234 GQSSAAAtPSTTGTK (in vitro)
- Bcl2l11 (BCL2 like 11): S65 GPLAPPAsPGPFATR (in vivo); S65 GPLAPPAsPGPFATR (in vitro, human kinase)
- Stmn1 (stathmin 1): S38 sVPdFPLsPPKKKDL in Stathmin (in vitro, human kinase); S25 QAFELILsPRskEsV in Stathmin (in vitro, human kinase)
- Cbx7 (chromobox 7): T119 TNGPPPWtPTLPSSE in CBX7_C (in vitro, human kinase)
